Ligand: PP-242
Type: synthetic organic

Targets:
1. mechanistic target of rapamycin kinase [MTOR] (inhibitor, inhibition, selective; pIC50 8.1; human; PMID 18849971)
2. PAS domain containing serine/threonine kinase [PASK] (inhibitor, inhibition; human; PMID 18849971)